RPN2 (Homo sapiens): relations recorded in Comparative Toxicogenomics Database
This database curates links between chemicals and genes. Its gene-to-gene pairs are inferred by rule, often only because both genes are linked to the same chemical, so the cited papers may not show a direct effect.

RPN2 is affected by (+)-catechin [PMID 24763279]; 17beta-hydroxy-17-methylestra-4,9,11-trien-3-one [PMID 17220478]; 2,2',4,4'-Tetrabromodiphenyl ether [PMID 31675489]; 2,4,6-tribromophenol [PMID 31675489]; 2,4-dibromophenyl 2,4,6-tribromophenyl ether [PMID 31675489]; 2-amino-14,16-dimethyloctadecan-3-ol [PMID 32044396]; 3,3',5,5'-tetrabromobisphenol A [PMID 31675489]; N(alpha)-methyl-L-tryptophan [PMID 31054353]; T-2 toxin [PMID 31863870]; aflatoxin B1 [PMID 30157460]; benzo[a]pyrene [PMID 30157460]; bisphenol A [PMID 31675489, 34186270, 37567409]; bisphenol F [PMID 34186270]; caffeine [PMID 31195006]; clozapine [PMID 34122009]; cyclosporin A [PMID 20106945, 25270620, 27989131]; decabromodiphenyl ether [PMID 31675489]; diuron [PMID 35967413]; doxorubicin [PMID 29803840]; hydrogen peroxide [PMID 21179406]; ivermectin [PMID 32959892]; lead(0) [PMID 19921347]; phenobarbital [PMID 19159669]; ribonucleotide; testosterone [PMID 33359661].
RPN2 is affected by tunicamycin [PMID 29453283]; valproic acid [PMID 23179753, 27188386, 29154799].
RPN2 is in a complex with NDRG1.